Glycerophospholipid metabolism in Brucella suis biovar 1 (strain 1330)

Class: Membrane lipid metabolism

Member: Glycerol-3-phosphate dehydrogenase [NAD(P)+], gene gpsA (BR1889), UniProt P64187, EC 1.1.1.94
  dihydroxyacetone phosphate + NADH + H(+) => sn-glycerol 3-phosphate + NAD(+) [RHEA:11092]
  dihydroxyacetone phosphate + NADPH + H(+) => sn-glycerol 3-phosphate + NADP(+) [RHEA:11096]
  Location: Cytoplasm
  Function: Catalyzes the reduction of the glycolytic intermediate dihydroxyacetone phosphate (DHAP) to sn-glycerol 3-phosphate (G3P), the key precursor for phospholipid synthesis.
  Evidence for the pathway: by sequence model
